L-leucine biosynthesis in Salmonella gallinarum (strain 287/91 / NCTC 13346)

Class: Amino-acid biosynthesis

Sub-pathway: L-leucine from 3-methyl-2-oxobutanoate
Step 1 of 4: 2-isopropylmalate synthase, gene leuA (SG0115), UniProt B5RGE4, EC 2.3.3.13
  3-methyl-2-oxobutanoate + acetyl-CoA + H2O = (2S)-2-isopropylmalate + CoA + H(+) [RHEA:21524]
  Cofactors: Mn(2+)
  Location: Cytoplasm
  Function: Catalyzes the condensation of the acetyl group of acetyl-CoA with 3-methyl-2-oxobutanoate (2-ketoisovalerate) to form 3-carboxy-3-hydroxy-4-methylpentanoate (2-isopropylmalate).
  Evidence for the pathway: by sequence model
